Organism: Bos taurus
Type: enzyme
General function: Involved in protein binding

Associated metabolites
Zinc

Protein: PJA2 protein (gene PJA2, UniProt A6QR43, BMDBP02387)